Network analysis of proteome datasets in M2 polarized (vs
Integrated Functional Analysis of the Nuclear Proteome of Classically and Alternatively Activated Macrophages. John E. Wiktorowicz, et al. Mediators Inflamm. 2019;2019:3481430. PMC6515079, F10

Network analysis of proteome datasets in M2 polarized (vs. M0) Mφ. Integrated nuclear proteome of M2 (vs. M0) Mφ was developed as described in Materials and Methods. Ingenuity Pathway Analysis of the differential proteome datasets presented Table was performed to develop the networks. Shown are changes in abundance (a), RoR values (b), and phosphorylation (c) of protein spots linked to disease and function networks in M2 vs. M0 Mφ. In the networks, the intensity of pink/red and green colors shows the extent of increase and decrease in protein abundance, RoR values, or phosphorylation levels, respectively, in M1 (vs. M0) Mφ. Brownish orange node/lines and blue node/lines show predicted activation and inhibition, respectively, of a pathway. Gray and yellow lines are used when putative effect is not completely understood. Note that several molecules that are predicted to be associated with increase in transcription/protein and lipid synthesis and cell proliferation and survival were changed in abundance as well as S-nitrosylation and phosphorylation levels in M2 (vs. M0) Mφ.

Text mining of the figure suggests these Homo sapiens genes: NONO, CD59, HES6, YWHAG, HNRNPK, RPSA, HSPA8, KHSRP, KRT10, ALDOA, HNRNPC, NACA, MSH3, HSPA9, HOOK1, PRDX1, IDS, EIF4A1, CNR2
Text mining of the figure suggests these Mus musculus genes: Nono, Hes6, Ywhag, Hnrnpk, Rpsa, Hspa8, Khsrp, Krt1, Krt10, Aldoa, Hnrnpc, Naca, Msh3, Hspa9, Hook1, Ids, Eif4a1, Cnr2
